MNXR135574: reaction in the MetaNetX namespace

Reaction: CO2 + 4,4-dimethyl-5alpha-cholesta-8,24-dien-3beta-ol + NADPH = NADP(+) + 4beta-methylzymosterol-4alpha-carboxylate + H2O
Not balanced or not checked.
EC numbers: 1.14.13.72 (Transferred entry: 1.14.18.9)

The same reaction in each source database:
- ModelSEED rxn07340: NADPH + CO2 + H+ + 14-Demethyllanosterol = H2O + NADP + 4alpha-Methylzymosterol-4-carboxylate
